perfluorooctane sulfonic acid (part 4 of 5)
Gadus morhua, Comparative Toxicogenomics Database, MeSH C076994

- [Hydrocarbons, Chlorinated co-treated with pentabromodiphenyl ether co-treated with perfluorooctane sulfonic acid] results in increased expression of MYO5B mRNA (PMID 37528559)
- [perfluorooctane sulfonic acid co-treated with perfluorooctanoic acid co-treated with perfluoro-n-nonanoic acid] results in decreased expression of MYO9AA mRNA (PMID 33138996)
- [Hydrocarbons, Chlorinated co-treated with pentabromodiphenyl ether co-treated with perfluorooctane sulfonic acid] results in decreased expression of MYOG mRNA (PMID 37528559)
- [perfluorooctane sulfonic acid co-treated with perfluorooctanoic acid co-treated with perfluoro-n-nonanoic acid] results in increased expression of MYRF mRNA (PMID 33138996)
- [perfluorooctane sulfonic acid co-treated with perfluorooctanoic acid co-treated with perfluoro-n-nonanoic acid] results in increased expression of NACC2 mRNA (PMID 33138996)
- [perfluorooctane sulfonic acid co-treated with perfluorooctanoic acid co-treated with perfluoro-n-nonanoic acid] results in decreased expression of NBEAA mRNA (PMID 33138996)
- [perfluorooctane sulfonic acid co-treated with perfluorooctanoic acid co-treated with perfluoro-n-nonanoic acid] results in increased expression of NCCRP1 mRNA (PMID 33138996)
- [perfluorooctane sulfonic acid co-treated with perfluorooctanoic acid co-treated with perfluoro-n-nonanoic acid] results in increased expression of NDRG1A mRNA (PMID 33138996)
- [perfluorooctane sulfonic acid co-treated with perfluorooctanoic acid co-treated with perfluoro-n-nonanoic acid] results in increased expression of NEDD4A mRNA (PMID 33138996)
- [perfluorooctane sulfonic acid co-treated with perfluorooctanoic acid co-treated with perfluoro-n-nonanoic acid] results in increased expression of NEK7 mRNA (PMID 33138996)
- [perfluorooctane sulfonic acid co-treated with perfluorooctanoic acid co-treated with perfluoro-n-nonanoic acid] results in increased expression of NELL2A mRNA (PMID 33138996)
- [perfluorooctane sulfonic acid co-treated with perfluorooctanoic acid co-treated with perfluoro-n-nonanoic acid] results in increased expression of NHERF1A mRNA (PMID 33138996)
- [perfluorooctane sulfonic acid co-treated with perfluorooctanoic acid co-treated with perfluoro-n-nonanoic acid] results in increased expression of NIBAN2A mRNA (PMID 33138996)
- [perfluorooctane sulfonic acid co-treated with perfluorooctanoic acid co-treated with perfluoro-n-nonanoic acid] results in increased expression of NID1A mRNA (PMID 33138996)
- [perfluorooctane sulfonic acid co-treated with perfluorooctanoic acid co-treated with perfluoro-n-nonanoic acid] results in increased expression of NID2A mRNA (PMID 33138996)
- [perfluorooctane sulfonic acid co-treated with perfluorooctanoic acid co-treated with perfluoro-n-nonanoic acid] results in decreased expression of NIN mRNA (PMID 33138996)
- [perfluorooctane sulfonic acid co-treated with perfluorooctanoic acid co-treated with perfluoro-n-nonanoic acid] results in increased expression of NOG3 mRNA (PMID 33138996)
- [perfluorooctane sulfonic acid co-treated with perfluorooctanoic acid co-treated with perfluoro-n-nonanoic acid] results in increased expression of NPTNB mRNA (PMID 33138996)
- [perfluorooctane sulfonic acid co-treated with perfluorooctanoic acid co-treated with perfluoro-n-nonanoic acid] results in increased expression of NPTX1L mRNA (PMID 33138996)
- [perfluorooctane sulfonic acid co-treated with perfluorooctanoic acid co-treated with perfluoro-n-nonanoic acid] results in increased expression of NR0B2A mRNA (PMID 33138996)
- [perfluorooctane sulfonic acid co-treated with perfluorooctanoic acid co-treated with perfluoro-n-nonanoic acid] results in increased expression of NR2F1A mRNA (PMID 33138996)
- [perfluorooctane sulfonic acid co-treated with perfluorooctanoic acid co-treated with perfluoro-n-nonanoic acid] results in increased expression of NR5A1A mRNA (PMID 33138996)
- [perfluorooctane sulfonic acid co-treated with perfluorooctanoic acid co-treated with perfluoro-n-nonanoic acid] results in increased expression of NRIP1B mRNA (PMID 33138996)
- [Hydrocarbons, Chlorinated co-treated with pentabromodiphenyl ether co-treated with perfluorooctane sulfonic acid] results in decreased expression of NT5C2B mRNA (PMID 37528559)
- [perfluorooctane sulfonic acid co-treated with perfluorooctanoic acid co-treated with perfluoro-n-nonanoic acid] results in increased expression of NUAK1B mRNA (PMID 33138996)
- [perfluorooctane sulfonic acid co-treated with perfluorooctanoic acid co-treated with perfluoro-n-nonanoic acid] results in increased expression of ODC1 mRNA (PMID 33138996)
- [perfluorooctane sulfonic acid co-treated with perfluorooctanoic acid co-treated with perfluoro-n-nonanoic acid] results in increased expression of OGDHB mRNA (PMID 33138996)
- [Hydrocarbons, Chlorinated co-treated with pentabromodiphenyl ether co-treated with perfluorooctane sulfonic acid] results in decreased expression of OGT.1 mRNA (PMID 37528559)
- [perfluorooctane sulfonic acid co-treated with perfluorooctanoic acid co-treated with perfluoro-n-nonanoic acid] results in increased expression of OLFM1 mRNA (PMID 33138996)
- [perfluorooctane sulfonic acid co-treated with perfluorooctanoic acid co-treated with perfluoro-n-nonanoic acid] results in increased expression of P2RX1 mRNA (PMID 33138996)
- [perfluorooctane sulfonic acid co-treated with perfluorooctanoic acid co-treated with perfluoro-n-nonanoic acid] results in increased expression of P3H2 mRNA (PMID 33138996)
- [perfluorooctane sulfonic acid co-treated with perfluorooctanoic acid co-treated with perfluoro-n-nonanoic acid] results in increased expression of P3H4 mRNA (PMID 33138996)
- [perfluorooctane sulfonic acid co-treated with perfluorooctanoic acid co-treated with perfluoro-n-nonanoic acid] results in increased expression of P4HA1B mRNA (PMID 33138996)
- [perfluorooctane sulfonic acid co-treated with perfluorooctanoic acid co-treated with perfluoro-n-nonanoic acid] results in increased expression of P4HA2 mRNA (PMID 33138996)
- [perfluorooctane sulfonic acid co-treated with perfluorooctanoic acid co-treated with perfluoro-n-nonanoic acid] results in increased expression of PCDH10A mRNA (PMID 33138996)
- [perfluorooctane sulfonic acid co-treated with perfluorooctanoic acid co-treated with perfluoro-n-nonanoic acid] results in increased expression of PCDH7B mRNA (PMID 33138996)
- [perfluorooctane sulfonic acid co-treated with perfluorooctanoic acid co-treated with perfluoro-n-nonanoic acid] results in increased expression of PDE3A mRNA (PMID 33138996)
- [perfluorooctane sulfonic acid co-treated with perfluorooctanoic acid co-treated with perfluoro-n-nonanoic acid] results in increased expression of PDE4B mRNA (PMID 33138996)
- [perfluorooctane sulfonic acid co-treated with perfluorooctanoic acid co-treated with perfluoro-n-nonanoic acid] results in increased expression of PDGFD mRNA (PMID 33138996)
- [Hydrocarbons, Chlorinated co-treated with pentabromodiphenyl ether co-treated with perfluorooctane sulfonic acid] results in decreased expression of PDS5B mRNA (PMID 37528559)
- [Hydrocarbons, Chlorinated co-treated with pentabromodiphenyl ether co-treated with perfluorooctane sulfonic acid] results in increased expression of PDXP mRNA (PMID 37528559)
- [perfluorooctane sulfonic acid co-treated with perfluorooctanoic acid co-treated with perfluoro-n-nonanoic acid] results in decreased expression of PDZD8 mRNA (PMID 33138996)
- [perfluorooctane sulfonic acid co-treated with perfluorooctanoic acid co-treated with perfluoro-n-nonanoic acid] results in decreased expression of PER2 mRNA (PMID 33138996)
- [perfluorooctane sulfonic acid co-treated with perfluorooctanoic acid co-treated with perfluoro-n-nonanoic acid] results in decreased expression of PGAP1 mRNA (PMID 33138996)
- [perfluorooctane sulfonic acid co-treated with perfluorooctanoic acid co-treated with perfluoro-n-nonanoic acid] results in increased expression of PGM5 mRNA (PMID 33138996)
- [perfluorooctane sulfonic acid co-treated with perfluorooctanoic acid co-treated with perfluoro-n-nonanoic acid] results in increased expression of PGR mRNA (PMID 33138996)
- [perfluorooctane sulfonic acid co-treated with perfluorooctanoic acid co-treated with perfluoro-n-nonanoic acid] results in increased expression of PHF2 mRNA (PMID 33138996)
- [perfluorooctane sulfonic acid co-treated with perfluorooctanoic acid co-treated with perfluoro-n-nonanoic acid] results in increased expression of PHLDA3 mRNA (PMID 33138996)
- [perfluorooctane sulfonic acid co-treated with perfluorooctanoic acid co-treated with perfluoro-n-nonanoic acid] results in increased expression of PHYHD1 mRNA (PMID 33138996)
- [perfluorooctane sulfonic acid co-treated with perfluorooctanoic acid co-treated with perfluoro-n-nonanoic acid] results in increased expression of PI15A mRNA (PMID 33138996)
- [Hydrocarbons, Chlorinated co-treated with pentabromodiphenyl ether co-treated with perfluorooctane sulfonic acid] results in increased expression of PKD2 mRNA (PMID 37528559)
- [perfluorooctane sulfonic acid co-treated with perfluorooctanoic acid co-treated with perfluoro-n-nonanoic acid] results in increased expression of PKP2 mRNA (PMID 33138996)
- [Petroleum analog co-treated with aroclor 1242 co-treated with Chlorodiphenyl (54% Chlorine) co-treated with aroclor 1260 co-treated with Polychlorinated Biphenyls co-treated with pentabromodiphenyl ether co-treated with perfluorooctane sulfonic acid] results in increased expression of PLA2G3 mRNA (PMID 23266412)
- [Petroleum analog co-treated with aroclor 1242 co-treated with Chlorodiphenyl (54% Chlorine) co-treated with aroclor 1260 co-treated with Polychlorinated Biphenyls co-treated with pentabromodiphenyl ether co-treated with perfluorooctane sulfonic acid] results in decreased expression of PLA2G4C mRNA (PMID 23266412)
- [perfluorooctane sulfonic acid co-treated with perfluorooctanoic acid co-treated with perfluoro-n-nonanoic acid] results in increased expression of PLEK mRNA (PMID 33138996)
- [perfluorooctane sulfonic acid co-treated with perfluorooctanoic acid co-treated with perfluoro-n-nonanoic acid] results in increased expression of PLEKHH2 mRNA (PMID 33138996)
- [perfluorooctane sulfonic acid co-treated with perfluorooctanoic acid co-treated with perfluoro-n-nonanoic acid] results in increased expression of PLOD1A mRNA (PMID 33138996)
- [perfluorooctane sulfonic acid co-treated with perfluorooctanoic acid co-treated with perfluoro-n-nonanoic acid] results in increased expression of PLPP3 mRNA (PMID 33138996)
- [perfluorooctane sulfonic acid co-treated with perfluorooctanoic acid co-treated with perfluoro-n-nonanoic acid] results in increased expression of PLTP mRNA (PMID 33138996)
- [perfluorooctane sulfonic acid co-treated with perfluorooctanoic acid co-treated with perfluoro-n-nonanoic acid] results in increased expression of PLXDC2 mRNA (PMID 33138996)
- [perfluorooctane sulfonic acid co-treated with perfluorooctanoic acid co-treated with perfluoro-n-nonanoic acid] results in increased expression of PLXNA3 mRNA (PMID 33138996)
- [Hydrocarbons, Chlorinated co-treated with pentabromodiphenyl ether co-treated with perfluorooctane sulfonic acid] results in increased expression of PM20D1.2 mRNA (PMID 37528559)
- [perfluorooctane sulfonic acid co-treated with perfluorooctanoic acid co-treated with perfluoro-n-nonanoic acid] results in decreased expression of PMELA mRNA (PMID 33138996)
- [perfluorooctane sulfonic acid co-treated with perfluorooctanoic acid co-treated with perfluoro-n-nonanoic acid] results in increased expression of PMP22A mRNA (PMID 33138996)
- [Hydrocarbons, Chlorinated co-treated with pentabromodiphenyl ether co-treated with perfluorooctane sulfonic acid] results in decreased expression of PNISR mRNA (PMID 37528559)
- [Hydrocarbons, Chlorinated co-treated with pentabromodiphenyl ether co-treated with perfluorooctane sulfonic acid] results in decreased expression of PNN mRNA (PMID 37528559)
- [Petroleum analog co-treated with aroclor 1242 co-treated with Chlorodiphenyl (54% Chlorine) co-treated with aroclor 1260 co-treated with Polychlorinated Biphenyls co-treated with pentabromodiphenyl ether co-treated with perfluorooctane sulfonic acid] results in decreased expression of PNPLA2 mRNA (PMID 23266412)
- [Hydrocarbons, Chlorinated co-treated with pentabromodiphenyl ether co-treated with perfluorooctane sulfonic acid] results in increased expression of POFUT2 mRNA (PMID 37528559)
- [perfluorooctane sulfonic acid co-treated with perfluorooctanoic acid co-treated with perfluoro-n-nonanoic acid] results in increased expression of POPDC1 mRNA (PMID 33138996)
- [Petroleum analog co-treated with aroclor 1242 co-treated with Chlorodiphenyl (54% Chlorine) co-treated with aroclor 1260 co-treated with Polychlorinated Biphenyls co-treated with pentabromodiphenyl ether co-treated with perfluorooctane sulfonic acid] results in decreased expression of PPARGC1B mRNA (PMID 23266412)
- [perfluorooctane sulfonic acid co-treated with perfluorooctanoic acid co-treated with perfluoro-n-nonanoic acid] results in increased expression of PPL mRNA (PMID 33138996)
- [perfluorooctane sulfonic acid co-treated with perfluorooctanoic acid co-treated with perfluoro-n-nonanoic acid] results in increased expression of PPP1R13L mRNA (PMID 33138996)
- [perfluorooctane sulfonic acid co-treated with perfluorooctanoic acid co-treated with perfluoro-n-nonanoic acid] results in increased expression of PPP6C mRNA (PMID 33138996)
- [perfluorooctane sulfonic acid co-treated with perfluorooctanoic acid co-treated with perfluoro-n-nonanoic acid] results in increased expression of PPP6R2B mRNA (PMID 33138996)
- [perfluorooctane sulfonic acid co-treated with perfluorooctanoic acid co-treated with perfluoro-n-nonanoic acid] results in decreased expression of PREX1 mRNA (PMID 33138996)
- [perfluorooctane sulfonic acid co-treated with perfluorooctanoic acid co-treated with perfluoro-n-nonanoic acid] results in increased expression of PRICKLE1A mRNA (PMID 33138996)
- [Hydrocarbons, Chlorinated co-treated with pentabromodiphenyl ether co-treated with perfluorooctane sulfonic acid] results in increased expression of PRMT1 mRNA (PMID 37528559)
- [perfluorooctane sulfonic acid co-treated with perfluorooctanoic acid co-treated with perfluoro-n-nonanoic acid] results in increased expression of PRMT8B mRNA (PMID 33138996)
- [perfluorooctane sulfonic acid co-treated with perfluorooctanoic acid co-treated with perfluoro-n-nonanoic acid] results in increased expression of PROM1B mRNA (PMID 33138996)
- [Hydrocarbons, Chlorinated co-treated with pentabromodiphenyl ether co-treated with perfluorooctane sulfonic acid] results in decreased expression of PRPF39 mRNA (PMID 37528559)
- [perfluorooctane sulfonic acid co-treated with perfluorooctanoic acid co-treated with perfluoro-n-nonanoic acid] results in increased expression of PRSS12 mRNA (PMID 33138996)
- [perfluorooctane sulfonic acid co-treated with perfluorooctanoic acid co-treated with perfluoro-n-nonanoic acid] results in increased expression of PSTPIP1A mRNA (PMID 33138996)
- [Hydrocarbons, Chlorinated co-treated with pentabromodiphenyl ether co-treated with perfluorooctane sulfonic acid] results in increased expression of PTDSS1A mRNA (PMID 37528559)
- [perfluorooctane sulfonic acid co-treated with perfluorooctanoic acid co-treated with perfluoro-n-nonanoic acid] results in increased expression of PTGER4B mRNA (PMID 33138996)
- [perfluorooctane sulfonic acid co-treated with perfluorooctanoic acid co-treated with perfluoro-n-nonanoic acid] results in increased expression of PTGFR mRNA (PMID 33138996)
- [perfluorooctane sulfonic acid co-treated with perfluorooctanoic acid co-treated with perfluoro-n-nonanoic acid] results in increased expression of PTGIS mRNA (PMID 33138996)
- [perfluorooctane sulfonic acid co-treated with perfluorooctanoic acid co-treated with perfluoro-n-nonanoic acid] results in increased expression of PTHLHA mRNA (PMID 33138996)
- [perfluorooctane sulfonic acid co-treated with perfluorooctanoic acid co-treated with perfluoro-n-nonanoic acid] results in increased expression of PTP4A1 mRNA (PMID 33138996)
- [perfluorooctane sulfonic acid co-treated with perfluorooctanoic acid co-treated with perfluoro-n-nonanoic acid] results in increased expression of PTPRF mRNA (PMID 33138996)
- [perfluorooctane sulfonic acid co-treated with perfluorooctanoic acid co-treated with perfluoro-n-nonanoic acid] results in increased expression of PXDN mRNA (PMID 33138996)
- [perfluorooctane sulfonic acid co-treated with perfluorooctanoic acid co-treated with perfluoro-n-nonanoic acid] results in increased expression of PXMP2 mRNA (PMID 33138996)
- [perfluorooctane sulfonic acid co-treated with perfluorooctanoic acid co-treated with perfluoro-n-nonanoic acid] results in increased expression of RAB33BA mRNA (PMID 33138996)
- [perfluorooctane sulfonic acid co-treated with perfluorooctanoic acid co-treated with perfluoro-n-nonanoic acid] results in increased expression of RADIL mRNA (PMID 33138996)
- [perfluorooctane sulfonic acid co-treated with perfluorooctanoic acid co-treated with perfluoro-n-nonanoic acid] results in increased expression of RAI14 mRNA (PMID 33138996)
- [perfluorooctane sulfonic acid co-treated with perfluorooctanoic acid co-treated with perfluoro-n-nonanoic acid] results in decreased expression of RALGAPB mRNA (PMID 33138996)
- [perfluorooctane sulfonic acid co-treated with perfluorooctanoic acid co-treated with perfluoro-n-nonanoic acid] results in increased expression of RAMP3 mRNA (PMID 33138996)
- [perfluorooctane sulfonic acid co-treated with perfluorooctanoic acid co-treated with perfluoro-n-nonanoic acid] results in increased expression of RASGEF1C mRNA (PMID 33138996)
- [perfluorooctane sulfonic acid co-treated with perfluorooctanoic acid co-treated with perfluoro-n-nonanoic acid] results in increased expression of RASGRF1 mRNA (PMID 33138996)
- [perfluorooctane sulfonic acid co-treated with perfluorooctanoic acid co-treated with perfluoro-n-nonanoic acid] results in increased expression of RASGRP3 mRNA (PMID 33138996)
- [perfluorooctane sulfonic acid co-treated with perfluorooctanoic acid co-treated with perfluoro-n-nonanoic acid] results in increased expression of RASSF4A mRNA (PMID 33138996)
- [Hydrocarbons, Chlorinated co-treated with pentabromodiphenyl ether co-treated with perfluorooctane sulfonic acid] results in decreased expression of RBM25A mRNA (PMID 37528559)
- [Hydrocarbons, Chlorinated co-treated with pentabromodiphenyl ether co-treated with perfluorooctane sulfonic acid] results in decreased expression of RBM25B mRNA (PMID 37528559)
- [perfluorooctane sulfonic acid co-treated with perfluorooctanoic acid co-treated with perfluoro-n-nonanoic acid] results in increased expression of RBM47 mRNA (PMID 33138996)
- [Hydrocarbons, Chlorinated co-treated with pentabromodiphenyl ether co-treated with perfluorooctane sulfonic acid] results in decreased expression of RBM5 mRNA (PMID 37528559)
- [perfluorooctane sulfonic acid co-treated with perfluorooctanoic acid co-treated with perfluoro-n-nonanoic acid] results in increased expression of RBMS2B mRNA (PMID 33138996)
- [perfluorooctane sulfonic acid co-treated with perfluorooctanoic acid co-treated with perfluoro-n-nonanoic acid] results in increased expression of RBMS3 mRNA (PMID 33138996)
- [perfluorooctane sulfonic acid co-treated with perfluorooctanoic acid co-treated with perfluoro-n-nonanoic acid] results in increased expression of RBP2A mRNA (PMID 33138996)
- [Hydrocarbons, Chlorinated co-treated with pentabromodiphenyl ether co-treated with perfluorooctane sulfonic acid] results in decreased expression of RCOR1 mRNA (PMID 37528559)
- [perfluorooctane sulfonic acid co-treated with perfluorooctanoic acid co-treated with perfluoro-n-nonanoic acid] results in decreased expression of RECK mRNA (PMID 33138996)
- [Hydrocarbons, Chlorinated co-treated with pentabromodiphenyl ether co-treated with perfluorooctane sulfonic acid] results in decreased expression of RECQL5 mRNA (PMID 37528559)
- [perfluorooctane sulfonic acid co-treated with perfluorooctanoic acid co-treated with perfluoro-n-nonanoic acid] results in increased expression of RGMA mRNA (PMID 33138996)
- [perfluorooctane sulfonic acid co-treated with perfluorooctanoic acid co-treated with perfluoro-n-nonanoic acid] results in increased expression of RLBP1B mRNA (PMID 33138996)
- [perfluorooctane sulfonic acid co-treated with perfluorooctanoic acid co-treated with perfluoro-n-nonanoic acid] results in increased expression of RND1 mRNA (PMID 33138996)
- [perfluorooctane sulfonic acid co-treated with perfluorooctanoic acid co-treated with perfluoro-n-nonanoic acid] results in increased expression of RND3B mRNA (PMID 33138996)
- [Hydrocarbons, Chlorinated co-treated with pentabromodiphenyl ether co-treated with perfluorooctane sulfonic acid] results in increased expression of RNF115A mRNA (PMID 37528559)
- [perfluorooctane sulfonic acid co-treated with perfluorooctanoic acid co-treated with perfluoro-n-nonanoic acid] results in increased expression of RNF130 mRNA (PMID 33138996)
- [Hydrocarbons, Chlorinated co-treated with pentabromodiphenyl ether co-treated with perfluorooctane sulfonic acid] results in decreased expression of RNPC3 mRNA (PMID 37528559)
- [Hydrocarbons, Chlorinated co-treated with pentabromodiphenyl ether co-treated with perfluorooctane sulfonic acid] results in decreased expression of RPGRIP1 mRNA (PMID 37528559)
- [Hydrocarbons, Chlorinated co-treated with pentabromodiphenyl ether co-treated with perfluorooctane sulfonic acid] results in decreased expression of RSRC2 mRNA (PMID 37528559)
- [Hydrocarbons, Chlorinated co-treated with pentabromodiphenyl ether co-treated with perfluorooctane sulfonic acid] results in decreased expression of RTF1 mRNA (PMID 37528559)
- [perfluorooctane sulfonic acid co-treated with perfluorooctanoic acid co-treated with perfluoro-n-nonanoic acid] results in increased expression of RTN4RL2A mRNA (PMID 33138996)
- [perfluorooctane sulfonic acid co-treated with perfluorooctanoic acid co-treated with perfluoro-n-nonanoic acid] results in increased expression of S100A10A mRNA (PMID 33138996)
- [perfluorooctane sulfonic acid co-treated with perfluorooctanoic acid co-treated with perfluoro-n-nonanoic acid] results in increased expression of S100A10B mRNA (PMID 33138996)
- [perfluorooctane sulfonic acid co-treated with perfluorooctanoic acid co-treated with perfluoro-n-nonanoic acid] results in increased expression of S1PR2 mRNA (PMID 33138996)
- [Hydrocarbons, Chlorinated co-treated with pentabromodiphenyl ether co-treated with perfluorooctane sulfonic acid] results in decreased expression of SAP130A mRNA (PMID 37528559)
- [Hydrocarbons, Chlorinated co-treated with pentabromodiphenyl ether co-treated with perfluorooctane sulfonic acid] results in increased expression of SARAF mRNA (PMID 37528559)
- [perfluorooctane sulfonic acid co-treated with perfluorooctanoic acid co-treated with perfluoro-n-nonanoic acid] results in increased expression of SASH3 mRNA (PMID 33138996)
- [perfluorooctane sulfonic acid co-treated with perfluorooctanoic acid co-treated with perfluoro-n-nonanoic acid] results in decreased expression of SCAF4A mRNA (PMID 33138996)
- [Hydrocarbons, Chlorinated co-treated with pentabromodiphenyl ether co-treated with perfluorooctane sulfonic acid] results in increased expression of SCAMP3 mRNA (PMID 37528559)
- [perfluorooctane sulfonic acid co-treated with perfluorooctanoic acid co-treated with perfluoro-n-nonanoic acid] results in increased expression of SCARA5 mRNA (PMID 33138996)
- [Hydrocarbons, Chlorinated co-treated with pentabromodiphenyl ether co-treated with perfluorooctane sulfonic acid] results in increased expression of SCARB2C mRNA (PMID 37528559)
- [perfluorooctane sulfonic acid co-treated with perfluorooctanoic acid co-treated with perfluoro-n-nonanoic acid] results in increased expression of SCG3 mRNA (PMID 33138996)
- [Hydrocarbons, Chlorinated co-treated with pentabromodiphenyl ether co-treated with perfluorooctane sulfonic acid] results in decreased expression of SCLT1 mRNA (PMID 37528559)
- [perfluorooctane sulfonic acid co-treated with perfluorooctanoic acid co-treated with perfluoro-n-nonanoic acid] results in increased expression of SEMA3AA mRNA (PMID 33138996)
- [perfluorooctane sulfonic acid co-treated with perfluorooctanoic acid co-treated with perfluoro-n-nonanoic acid] results in increased expression of SEMA3AB mRNA (PMID 33138996)
- [perfluorooctane sulfonic acid co-treated with perfluorooctanoic acid co-treated with perfluoro-n-nonanoic acid] results in increased expression of SEMA4C mRNA (PMID 33138996)
- [perfluorooctane sulfonic acid co-treated with perfluorooctanoic acid co-treated with perfluoro-n-nonanoic acid] results in increased expression of SEMA5A mRNA (PMID 33138996)
